Organism: Staphylococcus haemolyticus (strain JCSC1435)

Member: Acyl carrier protein, gene acpP (SH1682), UniProt Q4L5T4
  Location: Cytoplasm
  Function: Carrier of the growing fatty acid chain in fatty acid biosynthesis.
  Evidence for the pathway: by sequence model
Member: Beta-ketoacyl-[acyl-carrier-protein] synthase III, gene fabH (SH1973), UniProt Q4L4Z3, EC 2.3.1.180
  malonyl-[ACP] + acetyl-CoA + H(+) = 3-oxobutanoyl-[ACP] + CO2 + CoA [RHEA:12080]
  Location: Cytoplasm
  Function: Catalyzes the condensation reaction of fatty acid synthesis by the addition to an acyl acceptor of two carbons from malonyl-ACP. Catalyzes the first condensation reaction which initiates fatty acid synthesis and may therefore play a role in governing the total rate of fatty acid production. Possesses both acetoacetyl-ACP synthase and acetyl transacylase activities. Its substrate specificity determines the biosynthesis of branched-chain and/or straight-chain of fatty acids.
  Evidence for the pathway: by sequence model

Pathway: fatty acid biosynthesis (lipid metabolism) in Staphylococcus haemolyticus (strain JCSC1435).
